A KEGG ortholog group

Reactions catalysed:
* N6-(L-1,3-Dicarboxypropyl)-L-lysine + NADP+ + H2O <=> L-Glutamate + L-2-Aminoadipate 6-semialdehyde + NADPH + H+ (R02315)

Pathways:
* Lysine biosynthesis (map00300)
* Lysine degradation (map00310)
* Metabolic pathways (map01100)
* Biosynthesis of secondary metabolites (map01110)
* Biosynthesis of amino acids (map01230)

Modules:
* Lysine biosynthesis, AAA pathway, 2-oxoglutarate => 2-aminoadipate => lysine (M00030)

Functional classification:
* Enzymes > 1. Oxidoreductases > 1.5  Acting on the CH-NH group of donors > 1.5.1  With NAD+ or NADP+ as acceptor > 1.5.1.10  saccharopine dehydrogenase (NADP+, L-glutamate-forming)

Name of this ortholog: saccharopine dehydrogenase (NADP+, L-glutamate forming)
KEGG ortholog K00293
Symbol: LYS9
EC: 1.5.1.10

Genes in model organisms:
* Saccharomyces cerevisiae (budding yeast): LYS9
* Schizosaccharomyces pombe (fission yeast): lys9

Cross-references:
* COG: COG1748
* GO: 0004755

References:
* Feller A et al. Repression of the genes for lysine biosynthesis in Saccharomyces cerevisiae is caused by limitation of Lys14-dependent transcriptional activation. Mol Cell Biol 14:6411-8 (1994) PMID:7935367
* Zabriskie TM and Jackson MD. Lysine biosynthesis and metabolism in fungi. Nat Prod Rep 17:85-97 (2000) doi:10.1039/A801345D
